LTR-retrotransposon transcriptome modulation in response to endotoxin-induced stress in PBMCs
LTR-retrotransposon transcriptome modulation in response to endotoxin-induced stress in PBMCs. Marine Mommert, et al. BMC Genomics. 2018;19:522. PMC6034278, F5

Expression profile-based integration of HERVs/MaLRs in immunity genes related pathways. a The gene-centred network illustrates HERV/MaLR integration in the “role of pattern recognition receptors in recognition of bacteria and viruses” pathway (PRR). Seven genes specific for this pathway are depicted (oval frames) together with their parental chromosome. HERV/MaLR elements associated with these unique genes were identified using both Ingenuity Pathway Analysis and co-expression between HERVs/MaLRs and genes. Tolerisable and non-tolerisable elements are represented by empty or green boxes, respectively. Ten HERV/MaLR elements belong exclusively to the PRR pathway (top rectangular frames), while 22 HERVs/MaLRs loci are shared by several pathways (bottom rectangular frames). Five HERV/MaLR elements are located at a distance of less than 40 kb from the OAS3 and OAS2 or C5AR1/C5AR2 genes (dark blue font and turquoise connectors, C5AR2 absent from the microarray). Four HERV/MaLR elements are located in a 40 kb window (large turquoise rectangle) flanked by IFI44 and IFI44L genes (connected by a dotted line as absent from the microarray). b HERVs/MALRs integration in several pathways. The HERV/MaLR-centred network illustrates the integration of HERVs and MaLRs elements within 11 networks (grey boxes). Tolerisable and non-tolerisable elements are represented by empty or green boxes, respectively. Ten out of 15 tolerisable HERV/MaLR elements are exclusively linked to the 4 pathways at the top (red connectors), “activation of IRF by cytosolic pattern recognition receptors”, “role of pattern recognition receptors in recognition of bacteria and viruses”, “interferon signalling” and “role of RIG1-like receptors in antiviral innate immunity”. Three elements are exclusively associated with 3 pathways (2 out of the 3 non-tolerisable elements and 1 tolerisable element), “dendritic cell maturation”, “TREM1 signalling”, and “LXR/RXR activation” (green connectors)

Candidate Homo sapiens genes, from OCR of the figure and alias matching: IFI44, OAS2, IRF7, TREM1, IFI44L, PTX3
